Taz1p (UniProt N1NWI7) (part 25 of 35)

Organism: Saccharomyces cerevisiae S288C

Metabolites:
CL(10:0/15:0/20:0/25:1(9Z)); CL(10:0/15:0/20:0/27:0); CL(10:0/15:0/20:0/27:1(11Z)); CL(10:0/15:0/20:0/27:1(9Z)); CL(10:0/15:0/20:1(11Z)/23:1(11Z)); CL(10:0/15:0/20:1(11Z)/23:1(9Z)); CL(10:0/15:0/20:1(11Z)/25:0); CL(10:0/15:0/20:1(11Z)/25:1(11Z)); CL(10:0/15:0/20:1(11Z)/25:1(9Z)); CL(10:0/15:0/20:1(11Z)/27:0); CL(10:0/15:0/20:1(11Z)/27:1(11Z)); CL(10:0/15:0/20:1(11Z)/27:1(9Z)); CL(10:0/15:0/20:1(13Z)/23:1(11Z)); CL(10:0/15:0/20:1(13Z)/23:1(9Z)); CL(10:0/15:0/20:1(13Z)/25:0); CL(10:0/15:0/20:1(13Z)/25:1(11Z)); CL(10:0/15:0/20:1(13Z)/25:1(9Z)); CL(10:0/15:0/20:1(13Z)/27:0); CL(10:0/15:0/20:1(13Z)/27:1(11Z)); CL(10:0/15:0/20:1(13Z)/27:1(9Z)); CL(10:0/15:0/22:0/23:1(11Z)); CL(10:0/15:0/22:0/23:1(9Z)); CL(10:0/15:0/22:0/25:0); CL(10:0/15:0/22:0/25:1(11Z)); CL(10:0/15:0/22:0/25:1(9Z)); CL(10:0/15:0/22:1(11Z)/23:1(11Z)); CL(10:0/15:0/22:1(11Z)/23:1(9Z)); CL(10:0/15:0/22:1(11Z)/25:0); CL(10:0/15:0/22:1(11Z)/25:1(11Z)); CL(10:0/15:0/22:1(11Z)/25:1(9Z)); CL(10:0/15:0/22:1(9Z)/23:1(11Z)); CL(10:0/15:0/22:1(9Z)/23:1(9Z)); CL(10:0/15:0/22:1(9Z)/25:0); CL(10:0/15:0/22:1(9Z)/25:1(11Z)); CL(10:0/15:0/22:1(9Z)/25:1(9Z)); CL(10:0/15:0/23:1(11Z)/24:0); CL(10:0/15:0/23:1(11Z)/24:1(11Z)); CL(10:0/15:0/23:1(11Z)/24:1(9Z)); CL(10:0/15:0/23:1(9Z)/24:0); CL(10:0/15:0/23:1(9Z)/24:1(11Z)); CL(10:0/15:0/23:1(9Z)/24:1(9Z)); CL(10:0/15:1(11Z)/15:1(11Z)/20:0); CL(10:0/15:1(11Z)/15:1(11Z)/20:1(11Z)); CL(10:0/15:1(11Z)/15:1(11Z)/20:1(13Z)); CL(10:0/15:1(11Z)/15:1(11Z)/22:0); CL(10:0/15:1(11Z)/15:1(11Z)/22:1(11Z)); CL(10:0/15:1(11Z)/15:1(11Z)/22:1(9Z)); CL(10:0/15:1(11Z)/15:1(11Z)/24:0); CL(10:0/15:1(11Z)/15:1(11Z)/24:1(11Z)); CL(10:0/15:1(11Z)/15:1(11Z)/24:1(9Z)); CL(10:0/15:1(11Z)/15:1(11Z)/26:0); CL(10:0/15:1(11Z)/15:1(11Z)/26:1(11Z)); CL(10:0/15:1(11Z)/15:1(11Z)/26:1(9Z)); CL(10:0/15:1(11Z)/15:1(11Z)/28:0); CL(10:0/15:1(11Z)/15:1(11Z)/28:1(11Z)); CL(10:0/15:1(11Z)/15:1(11Z)/28:1(9Z)); CL(10:0/15:1(11Z)/15:1(11Z)/30:0); CL(10:0/15:1(11Z)/15:1(9Z)/20:0); CL(10:0/15:1(11Z)/15:1(9Z)/20:1(11Z)); CL(10:0/15:1(11Z)/15:1(9Z)/20:1(13Z)); CL(10:0/15:1(11Z)/15:1(9Z)/22:0); CL(10:0/15:1(11Z)/15:1(9Z)/22:1(11Z)); CL(10:0/15:1(11Z)/15:1(9Z)/22:1(9Z)); CL(10:0/15:1(11Z)/15:1(9Z)/24:0); CL(10:0/15:1(11Z)/15:1(9Z)/24:1(11Z)); CL(10:0/15:1(11Z)/15:1(9Z)/24:1(9Z)); CL(10:0/15:1(11Z)/15:1(9Z)/26:0); CL(10:0/15:1(11Z)/15:1(9Z)/26:1(11Z)); CL(10:0/15:1(11Z)/15:1(9Z)/26:1(9Z)); CL(10:0/15:1(11Z)/15:1(9Z)/28:0); CL(10:0/15:1(11Z)/15:1(9Z)/28:1(11Z)); CL(10:0/15:1(11Z)/15:1(9Z)/28:1(9Z)); CL(10:0/15:1(11Z)/15:1(9Z)/30:0); CL(10:0/15:1(11Z)/16:0/23:1(11Z)); CL(10:0/15:1(11Z)/16:0/23:1(9Z)); CL(10:0/15:1(11Z)/16:0/25:0); CL(10:0/15:1(11Z)/16:0/25:1(11Z)); CL(10:0/15:1(11Z)/16:0/25:1(9Z)); CL(10:0/15:1(11Z)/16:0/27:0); CL(10:0/15:1(11Z)/16:0/27:1(11Z)); CL(10:0/15:1(11Z)/16:0/27:1(9Z)); CL(10:0/15:1(11Z)/16:0/29:0); CL(10:0/15:1(11Z)/16:1(11Z)/23:1(11Z)); CL(10:0/15:1(11Z)/16:1(11Z)/23:1(9Z)); CL(10:0/15:1(11Z)/16:1(11Z)/25:0); CL(10:0/15:1(11Z)/16:1(11Z)/25:1(11Z)); CL(10:0/15:1(11Z)/16:1(11Z)/25:1(9Z)); CL(10:0/15:1(11Z)/16:1(11Z)/27:0); CL(10:0/15:1(11Z)/16:1(11Z)/27:1(11Z)); CL(10:0/15:1(11Z)/16:1(11Z)/27:1(9Z)); CL(10:0/15:1(11Z)/16:1(11Z)/29:0); CL(10:0/15:1(11Z)/16:1(9Z)/23:1(11Z)); CL(10:0/15:1(11Z)/16:1(9Z)/23:1(9Z)); CL(10:0/15:1(11Z)/16:1(9Z)/25:0); CL(10:0/15:1(11Z)/16:1(9Z)/25:1(11Z)); CL(10:0/15:1(11Z)/16:1(9Z)/25:1(9Z)); CL(10:0/15:1(11Z)/16:1(9Z)/27:0); CL(10:0/15:1(11Z)/16:1(9Z)/27:1(11Z)); CL(10:0/15:1(11Z)/16:1(9Z)/27:1(9Z)); CL(10:0/15:1(11Z)/16:1(9Z)/29:0); CL(10:0/15:1(11Z)/18:0/23:1(11Z)); CL(10:0/15:1(11Z)/18:0/23:1(9Z)); CL(10:0/15:1(11Z)/18:0/25:0); CL(10:0/15:1(11Z)/18:0/25:1(11Z)); CL(10:0/15:1(11Z)/18:0/25:1(9Z)); CL(10:0/15:1(11Z)/18:0/27:0); CL(10:0/15:1(11Z)/18:0/27:1(11Z)); CL(10:0/15:1(11Z)/18:0/27:1(9Z)); CL(10:0/15:1(11Z)/18:0/29:0); CL(10:0/15:1(11Z)/18:1(11Z)/23:1(11Z)); CL(10:0/15:1(11Z)/18:1(11Z)/23:1(9Z)); CL(10:0/15:1(11Z)/18:1(11Z)/25:0); CL(10:0/15:1(11Z)/18:1(11Z)/25:1(11Z)); CL(10:0/15:1(11Z)/18:1(11Z)/25:1(9Z)); CL(10:0/15:1(11Z)/18:1(11Z)/27:0); CL(10:0/15:1(11Z)/18:1(11Z)/27:1(11Z)); CL(10:0/15:1(11Z)/18:1(11Z)/27:1(9Z)); CL(10:0/15:1(11Z)/18:1(11Z)/29:0); CL(10:0/15:1(11Z)/18:1(9Z)/23:1(11Z)); CL(10:0/15:1(11Z)/18:1(9Z)/23:1(9Z)); CL(10:0/15:1(11Z)/18:1(9Z)/25:0); CL(10:0/15:1(11Z)/18:1(9Z)/25:1(11Z)); CL(10:0/15:1(11Z)/18:1(9Z)/25:1(9Z)); CL(10:0/15:1(11Z)/18:1(9Z)/27:0); CL(10:0/15:1(11Z)/18:1(9Z)/27:1(11Z)); CL(10:0/15:1(11Z)/18:1(9Z)/27:1(9Z)); CL(10:0/15:1(11Z)/18:1(9Z)/29:0); CL(10:0/15:1(11Z)/20:0/23:1(11Z)); CL(10:0/15:1(11Z)/20:0/23:1(9Z)); CL(10:0/15:1(11Z)/20:0/25:0); CL(10:0/15:1(11Z)/20:0/25:1(11Z)); CL(10:0/15:1(11Z)/20:0/25:1(9Z)); CL(10:0/15:1(11Z)/20:0/27:0); CL(10:0/15:1(11Z)/20:0/27:1(11Z)); CL(10:0/15:1(11Z)/20:0/27:1(9Z)); CL(10:0/15:1(11Z)/20:1(11Z)/23:1(11Z)); CL(10:0/15:1(11Z)/20:1(11Z)/23:1(9Z)); CL(10:0/15:1(11Z)/20:1(11Z)/25:0); CL(10:0/15:1(11Z)/20:1(11Z)/25:1(11Z)); CL(10:0/15:1(11Z)/20:1(11Z)/25:1(9Z)); CL(10:0/15:1(11Z)/20:1(11Z)/27:0); CL(10:0/15:1(11Z)/20:1(11Z)/27:1(11Z)); CL(10:0/15:1(11Z)/20:1(11Z)/27:1(9Z)); CL(10:0/15:1(11Z)/20:1(13Z)/23:1(11Z)); CL(10:0/15:1(11Z)/20:1(13Z)/23:1(9Z)); CL(10:0/15:1(11Z)/20:1(13Z)/25:0); CL(10:0/15:1(11Z)/20:1(13Z)/25:1(11Z)); CL(10:0/15:1(11Z)/20:1(13Z)/25:1(9Z)); CL(10:0/15:1(11Z)/20:1(13Z)/27:0); CL(10:0/15:1(11Z)/20:1(13Z)/27:1(11Z)); CL(10:0/15:1(11Z)/20:1(13Z)/27:1(9Z)); CL(10:0/15:1(11Z)/22:0/23:1(11Z)); CL(10:0/15:1(11Z)/22:0/23:1(9Z)); CL(10:0/15:1(11Z)/22:0/25:0); CL(10:0/15:1(11Z)/22:0/25:1(11Z)); CL(10:0/15:1(11Z)/22:0/25:1(9Z)); CL(10:0/15:1(11Z)/22:1(11Z)/23:1(11Z)); CL(10:0/15:1(11Z)/22:1(11Z)/23:1(9Z)); CL(10:0/15:1(11Z)/22:1(11Z)/25:0); CL(10:0/15:1(11Z)/22:1(11Z)/25:1(11Z)); CL(10:0/15:1(11Z)/22:1(11Z)/25:1(9Z)); CL(10:0/15:1(11Z)/22:1(9Z)/23:1(11Z)); CL(10:0/15:1(11Z)/22:1(9Z)/23:1(9Z)); CL(10:0/15:1(11Z)/22:1(9Z)/25:0); CL(10:0/15:1(11Z)/22:1(9Z)/25:1(11Z)); CL(10:0/15:1(11Z)/22:1(9Z)/25:1(9Z)); CL(10:0/15:1(11Z)/23:1(11Z)/24:0); CL(10:0/15:1(11Z)/23:1(11Z)/24:1(11Z)); CL(10:0/15:1(11Z)/23:1(11Z)/24:1(9Z)); CL(10:0/15:1(11Z)/23:1(9Z)/24:0); CL(10:0/15:1(11Z)/23:1(9Z)/24:1(11Z)); CL(10:0/15:1(11Z)/23:1(9Z)/24:1(9Z)); CL(10:0/15:1(9Z)/15:1(11Z)/20:0); CL(10:0/15:1(9Z)/15:1(11Z)/20:1(11Z)); CL(10:0/15:1(9Z)/15:1(11Z)/20:1(13Z)); CL(10:0/15:1(9Z)/15:1(11Z)/22:0); CL(10:0/15:1(9Z)/15:1(11Z)/22:1(11Z)); CL(10:0/15:1(9Z)/15:1(11Z)/22:1(9Z)); CL(10:0/15:1(9Z)/15:1(11Z)/24:0); CL(10:0/15:1(9Z)/15:1(11Z)/24:1(11Z)); CL(10:0/15:1(9Z)/15:1(11Z)/24:1(9Z)); CL(10:0/15:1(9Z)/15:1(11Z)/26:0); CL(10:0/15:1(9Z)/15:1(11Z)/26:1(11Z)); CL(10:0/15:1(9Z)/15:1(11Z)/26:1(9Z)); CL(10:0/15:1(9Z)/15:1(11Z)/28:0); CL(10:0/15:1(9Z)/15:1(11Z)/28:1(11Z)); CL(10:0/15:1(9Z)/15:1(11Z)/28:1(9Z)); CL(10:0/15:1(9Z)/15:1(11Z)/30:0); CL(10:0/15:1(9Z)/15:1(9Z)/20:0); CL(10:0/15:1(9Z)/15:1(9Z)/20:1(11Z)); CL(10:0/15:1(9Z)/15:1(9Z)/20:1(13Z)); CL(10:0/15:1(9Z)/15:1(9Z)/22:0); CL(10:0/15:1(9Z)/15:1(9Z)/22:1(11Z)); CL(10:0/15:1(9Z)/15:1(9Z)/22:1(9Z)); CL(10:0/15:1(9Z)/15:1(9Z)/24:0); CL(10:0/15:1(9Z)/15:1(9Z)/24:1(11Z)); CL(10:0/15:1(9Z)/15:1(9Z)/24:1(9Z)); CL(10:0/15:1(9Z)/15:1(9Z)/26:0); CL(10:0/15:1(9Z)/15:1(9Z)/26:1(11Z)); CL(10:0/15:1(9Z)/15:1(9Z)/26:1(9Z)); CL(10:0/15:1(9Z)/15:1(9Z)/28:0); CL(10:0/15:1(9Z)/15:1(9Z)/28:1(11Z)); CL(10:0/15:1(9Z)/15:1(9Z)/28:1(9Z)); CL(10:0/15:1(9Z)/15:1(9Z)/30:0); CL(10:0/15:1(9Z)/16:0/23:1(11Z)); CL(10:0/15:1(9Z)/16:0/23:1(9Z)); CL(10:0/15:1(9Z)/16:0/25:0); CL(10:0/15:1(9Z)/16:0/25:1(11Z)); CL(10:0/15:1(9Z)/16:0/25:1(9Z)); CL(10:0/15:1(9Z)/16:0/27:0); CL(10:0/15:1(9Z)/16:0/27:1(11Z)); CL(10:0/15:1(9Z)/16:0/27:1(9Z)); CL(10:0/15:1(9Z)/16:0/29:0); CL(10:0/15:1(9Z)/16:1(11Z)/23:1(11Z)); CL(10:0/15:1(9Z)/16:1(11Z)/23:1(9Z)); CL(10:0/15:1(9Z)/16:1(11Z)/25:0); CL(10:0/15:1(9Z)/16:1(11Z)/25:1(11Z)); CL(10:0/15:1(9Z)/16:1(11Z)/25:1(9Z)); CL(10:0/15:1(9Z)/16:1(11Z)/27:0); CL(10:0/15:1(9Z)/16:1(11Z)/27:1(11Z)); CL(10:0/15:1(9Z)/16:1(11Z)/27:1(9Z)); CL(10:0/15:1(9Z)/16:1(11Z)/29:0); CL(10:0/15:1(9Z)/16:1(9Z)/23:1(11Z)); CL(10:0/15:1(9Z)/16:1(9Z)/23:1(9Z)); CL(10:0/15:1(9Z)/16:1(9Z)/25:0); CL(10:0/15:1(9Z)/16:1(9Z)/25:1(11Z)); CL(10:0/15:1(9Z)/16:1(9Z)/25:1(9Z)); CL(10:0/15:1(9Z)/16:1(9Z)/27:0); CL(10:0/15:1(9Z)/16:1(9Z)/27:1(11Z)); CL(10:0/15:1(9Z)/16:1(9Z)/27:1(9Z)); CL(10:0/15:1(9Z)/16:1(9Z)/29:0); CL(10:0/15:1(9Z)/18:0/23:1(11Z)); CL(10:0/15:1(9Z)/18:0/23:1(9Z)); CL(10:0/15:1(9Z)/18:0/25:0); CL(10:0/15:1(9Z)/18:0/25:1(11Z)); CL(10:0/15:1(9Z)/18:0/25:1(9Z)); CL(10:0/15:1(9Z)/18:0/27:0); CL(10:0/15:1(9Z)/18:0/27:1(11Z)); CL(10:0/15:1(9Z)/18:0/27:1(9Z)); CL(10:0/15:1(9Z)/18:0/29:0); CL(10:0/15:1(9Z)/18:1(11Z)/23:1(11Z)); CL(10:0/15:1(9Z)/18:1(11Z)/23:1(9Z)); CL(10:0/15:1(9Z)/18:1(11Z)/25:0); CL(10:0/15:1(9Z)/18:1(11Z)/25:1(11Z)); CL(10:0/15:1(9Z)/18:1(11Z)/25:1(9Z)); CL(10:0/15:1(9Z)/18:1(11Z)/27:0); CL(10:0/15:1(9Z)/18:1(11Z)/27:1(11Z)); CL(10:0/15:1(9Z)/18:1(11Z)/27:1(9Z)); CL(10:0/15:1(9Z)/18:1(11Z)/29:0); CL(10:0/15:1(9Z)/18:1(9Z)/23:1(11Z)); CL(10:0/15:1(9Z)/18:1(9Z)/23:1(9Z)); CL(10:0/15:1(9Z)/18:1(9Z)/25:0); CL(10:0/15:1(9Z)/18:1(9Z)/25:1(11Z)); CL(10:0/15:1(9Z)/18:1(9Z)/25:1(9Z)); CL(10:0/15:1(9Z)/18:1(9Z)/27:0); CL(10:0/15:1(9Z)/18:1(9Z)/27:1(11Z)); CL(10:0/15:1(9Z)/18:1(9Z)/27:1(9Z)); CL(10:0/15:1(9Z)/18:1(9Z)/29:0); CL(10:0/15:1(9Z)/20:0/23:1(11Z)); CL(10:0/15:1(9Z)/20:0/23:1(9Z)); CL(10:0/15:1(9Z)/20:0/25:0); CL(10:0/15:1(9Z)/20:0/25:1(11Z)); CL(10:0/15:1(9Z)/20:0/25:1(9Z)); CL(10:0/15:1(9Z)/20:0/27:0); CL(10:0/15:1(9Z)/20:0/27:1(11Z)); CL(10:0/15:1(9Z)/20:0/27:1(9Z)); CL(10:0/15:1(9Z)/20:1(11Z)/23:1(11Z)); CL(10:0/15:1(9Z)/20:1(11Z)/23:1(9Z)); CL(10:0/15:1(9Z)/20:1(11Z)/25:0); CL(10:0/15:1(9Z)/20:1(11Z)/25:1(11Z)); CL(10:0/15:1(9Z)/20:1(11Z)/25:1(9Z)); CL(10:0/15:1(9Z)/20:1(11Z)/27:0); CL(10:0/15:1(9Z)/20:1(11Z)/27:1(11Z)); CL(10:0/15:1(9Z)/20:1(11Z)/27:1(9Z)); CL(10:0/15:1(9Z)/20:1(13Z)/23:1(11Z)); CL(10:0/15:1(9Z)/20:1(13Z)/23:1(9Z)); CL(10:0/15:1(9Z)/20:1(13Z)/25:0); CL(10:0/15:1(9Z)/20:1(13Z)/25:1(11Z)); CL(10:0/15:1(9Z)/20:1(13Z)/25:1(9Z)); CL(10:0/15:1(9Z)/20:1(13Z)/27:0); CL(10:0/15:1(9Z)/20:1(13Z)/27:1(11Z)); CL(10:0/15:1(9Z)/20:1(13Z)/27:1(9Z)); CL(10:0/15:1(9Z)/22:0/23:1(11Z)); CL(10:0/15:1(9Z)/22:0/23:1(9Z)); CL(10:0/15:1(9Z)/22:0/25:0); CL(10:0/15:1(9Z)/22:0/25:1(11Z)); CL(10:0/15:1(9Z)/22:0/25:1(9Z)); CL(10:0/15:1(9Z)/22:1(11Z)/23:1(11Z)); CL(10:0/15:1(9Z)/22:1(11Z)/23:1(9Z)); CL(10:0/15:1(9Z)/22:1(11Z)/25:0); CL(10:0/15:1(9Z)/22:1(11Z)/25:1(11Z)); CL(10:0/15:1(9Z)/22:1(11Z)/25:1(9Z)); CL(10:0/15:1(9Z)/22:1(9Z)/23:1(11Z)); CL(10:0/15:1(9Z)/22:1(9Z)/23:1(9Z)); CL(10:0/15:1(9Z)/22:1(9Z)/25:0); CL(10:0/15:1(9Z)/22:1(9Z)/25:1(11Z)); CL(10:0/15:1(9Z)/22:1(9Z)/25:1(9Z)); CL(10:0/15:1(9Z)/23:1(11Z)/24:0); CL(10:0/15:1(9Z)/23:1(11Z)/24:1(11Z)); CL(10:0/15:1(9Z)/23:1(11Z)/24:1(9Z)); CL(10:0/15:1(9Z)/23:1(9Z)/24:0); CL(10:0/15:1(9Z)/23:1(9Z)/24:1(11Z)); CL(10:0/15:1(9Z)/23:1(9Z)/24:1(9Z)); CL(10:0/16:0/16:0/16:0); CL(10:0/16:0/16:0/18:0); CL(10:0/16:0/16:0/18:1(11Z)); CL(10:0/16:0/16:0/18:1(9Z)); CL(10:0/16:0/16:0/20:0); CL(10:0/16:0/16:0/20:1(11Z)); CL(10:0/16:0/16:0/20:1(13Z)); CL(10:0/16:0/16:0/22:0); CL(10:0/16:0/16:0/22:1(11Z)); CL(10:0/16:0/16:0/22:1(9Z)); CL(10:0/16:0/16:0/24:0); CL(10:0/16:0/16:0/24:1(11Z)); CL(10:0/16:0/16:0/24:1(9Z)); CL(10:0/16:0/16:0/26:0); CL(10:0/16:0/16:0/26:1(11Z)); CL(10:0/16:0/16:0/26:1(9Z)); CL(10:0/16:0/16:0/28:0); CL(10:0/16:0/16:0/28:1(11Z)); CL(10:0/16:0/16:0/28:1(9Z)); CL(10:0/16:0/16:0/30:0); CL(10:0/16:0/16:1(11Z)/18:0); CL(10:0/16:0/16:1(11Z)/18:1(11Z)); CL(10:0/16:0/16:1(11Z)/18:1(9Z)); CL(10:0/16:0/16:1(11Z)/20:0); CL(10:0/16:0/16:1(11Z)/20:1(11Z)); CL(10:0/16:0/16:1(11Z)/20:1(13Z)); CL(10:0/16:0/16:1(11Z)/22:0); CL(10:0/16:0/16:1(11Z)/22:1(11Z)); CL(10:0/16:0/16:1(11Z)/22:1(9Z)); CL(10:0/16:0/16:1(11Z)/24:0); CL(10:0/16:0/16:1(11Z)/24:1(11Z)); CL(10:0/16:0/16:1(11Z)/24:1(9Z)); CL(10:0/16:0/16:1(11Z)/26:0); CL(10:0/16:0/16:1(11Z)/26:1(11Z)); CL(10:0/16:0/16:1(11Z)/26:1(9Z)); CL(10:0/16:0/16:1(11Z)/28:0); CL(10:0/16:0/16:1(11Z)/28:1(11Z)); CL(10:0/16:0/16:1(11Z)/28:1(9Z)); CL(10:0/16:0/16:1(11Z)/30:0); CL(10:0/16:0/16:1(9Z)/18:0); CL(10:0/16:0/16:1(9Z)/18:1(11Z)); CL(10:0/16:0/16:1(9Z)/18:1(9Z)); CL(10:0/16:0/16:1(9Z)/20:0); CL(10:0/16:0/16:1(9Z)/20:1(11Z)); CL(10:0/16:0/16:1(9Z)/20:1(13Z)); CL(10:0/16:0/16:1(9Z)/22:0); CL(10:0/16:0/16:1(9Z)/22:1(11Z)); CL(10:0/16:0/16:1(9Z)/22:1(9Z)); CL(10:0/16:0/16:1(9Z)/24:0); CL(10:0/16:0/16:1(9Z)/24:1(11Z)); CL(10:0/16:0/16:1(9Z)/24:1(9Z)); CL(10:0/16:0/16:1(9Z)/26:0); CL(10:0/16:0/16:1(9Z)/26:1(11Z)); CL(10:0/16:0/16:1(9Z)/26:1(9Z)); CL(10:0/16:0/16:1(9Z)/28:0); CL(10:0/16:0/16:1(9Z)/28:1(11Z)); CL(10:0/16:0/16:1(9Z)/28:1(9Z)); CL(10:0/16:0/16:1(9Z)/30:0); CL(10:0/16:0/18:0/18:0); CL(10:0/16:0/18:0/18:1(11Z)); CL(10:0/16:0/18:0/18:1(9Z)); CL(10:0/16:0/18:0/20:0); CL(10:0/16:0/18:0/20:1(11Z)); CL(10:0/16:0/18:0/20:1(13Z)); CL(10:0/16:0/18:0/22:0); CL(10:0/16:0/18:0/22:1(11Z)); CL(10:0/16:0/18:0/22:1(9Z)); CL(10:0/16:0/18:0/24:0); CL(10:0/16:0/18:0/24:1(11Z)); CL(10:0/16:0/18:0/24:1(9Z)); CL(10:0/16:0/18:0/26:0); CL(10:0/16:0/18:0/26:1(11Z)); CL(10:0/16:0/18:0/26:1(9Z)); CL(10:0/16:0/18:0/28:0); CL(10:0/16:0/18:0/28:1(11Z)); CL(10:0/16:0/18:0/28:1(9Z)); CL(10:0/16:0/18:1(11Z)/18:1(11Z)); CL(10:0/16:0/18:1(11Z)/18:1(9Z)); CL(10:0/16:0/18:1(11Z)/20:0); CL(10:0/16:0/18:1(11Z)/20:1(11Z)); CL(10:0/16:0/18:1(11Z)/20:1(13Z)); CL(10:0/16:0/18:1(11Z)/22:0); CL(10:0/16:0/18:1(11Z)/22:1(11Z)); CL(10:0/16:0/18:1(11Z)/22:1(9Z)); CL(10:0/16:0/18:1(11Z)/24:0); CL(10:0/16:0/18:1(11Z)/24:1(11Z)); CL(10:0/16:0/18:1(11Z)/24:1(9Z)); CL(10:0/16:0/18:1(11Z)/26:0); CL(10:0/16:0/18:1(11Z)/26:1(11Z)); CL(10:0/16:0/18:1(11Z)/26:1(9Z)); CL(10:0/16:0/18:1(11Z)/28:0); CL(10:0/16:0/18:1(11Z)/28:1(11Z)); CL(10:0/16:0/18:1(11Z)/28:1(9Z)); CL(10:0/16:0/18:1(9Z)/18:1(11Z)); CL(10:0/16:0/18:1(9Z)/18:1(9Z)); CL(10:0/16:0/18:1(9Z)/20:0); CL(10:0/16:0/18:1(9Z)/20:1(11Z)); CL(10:0/16:0/18:1(9Z)/20:1(13Z)); CL(10:0/16:0/18:1(9Z)/22:0); CL(10:0/16:0/18:1(9Z)/22:1(11Z)); CL(10:0/16:0/18:1(9Z)/22:1(9Z)); CL(10:0/16:0/18:1(9Z)/24:0); CL(10:0/16:0/18:1(9Z)/24:1(11Z)); CL(10:0/16:0/18:1(9Z)/24:1(9Z)); CL(10:0/16:0/18:1(9Z)/26:0); CL(10:0/16:0/18:1(9Z)/26:1(11Z)); CL(10:0/16:0/18:1(9Z)/26:1(9Z)); CL(10:0/16:0/18:1(9Z)/28:0); CL(10:0/16:0/18:1(9Z)/28:1(11Z)); CL(10:0/16:0/18:1(9Z)/28:1(9Z)); CL(10:0/16:0/20:0/20:0); CL(10:0/16:0/20:0/20:1(11Z)); CL(10:0/16:0/20:0/20:1(13Z)); CL(10:0/16:0/20:0/22:0); CL(10:0/16:0/20:0/22:1(11Z)); CL(10:0/16:0/20:0/22:1(9Z)); CL(10:0/16:0/20:0/24:0); CL(10:0/16:0/20:0/24:1(11Z)); CL(10:0/16:0/20:0/24:1(9Z)); CL(10:0/16:0/20:0/26:0); CL(10:0/16:0/20:0/26:1(11Z)); CL(10:0/16:0/20:0/26:1(9Z)); CL(10:0/16:0/20:1(11Z)/20:1(11Z)); CL(10:0/16:0/20:1(11Z)/20:1(13Z)); CL(10:0/16:0/20:1(11Z)/22:0); CL(10:0/16:0/20:1(11Z)/22:1(11Z)); CL(10:0/16:0/20:1(11Z)/22:1(9Z)); CL(10:0/16:0/20:1(11Z)/24:0); CL(10:0/16:0/20:1(11Z)/24:1(11Z)); CL(10:0/16:0/20:1(11Z)/24:1(9Z)); CL(10:0/16:0/20:1(11Z)/26:0); CL(10:0/16:0/20:1(11Z)/26:1(11Z)); CL(10:0/16:0/20:1(11Z)/26:1(9Z)); CL(10:0/16:0/20:1(13Z)/20:1(11Z)); CL(10:0/16:0/20:1(13Z)/20:1(13Z)); CL(10:0/16:0/20:1(13Z)/22:0); CL(10:0/16:0/20:1(13Z)/22:1(11Z)); CL(10:0/16:0/20:1(13Z)/22:1(9Z)); CL(10:0/16:0/20:1(13Z)/24:0); CL(10:0/16:0/20:1(13Z)/24:1(11Z)); CL(10:0/16:0/20:1(13Z)/24:1(9Z)); CL(10:0/16:0/20:1(13Z)/26:0); CL(10:0/16:0/20:1(13Z)/26:1(11Z)); CL(10:0/16:0/20:1(13Z)/26:1(9Z)); CL(10:0/16:0/22:0/22:0); CL(10:0/16:0/22:0/22:1(11Z)); CL(10:0/16:0/22:0/22:1(9Z)); CL(10:0/16:0/22:0/24:0); CL(10:0/16:0/22:0/24:1(11Z)); CL(10:0/16:0/22:0/24:1(9Z)); CL(10:0/16:0/22:1(11Z)/22:1(11Z)); CL(10:0/16:0/22:1(11Z)/22:1(9Z)); CL(10:0/16:0/22:1(11Z)/24:0); CL(10:0/16:0/22:1(11Z)/24:1(11Z)); CL(10:0/16:0/22:1(11Z)/24:1(9Z)); CL(10:0/16:0/22:1(9Z)/22:1(11Z)); CL(10:0/16:0/22:1(9Z)/22:1(9Z)); CL(10:0/16:0/22:1(9Z)/24:0); CL(10:0/16:0/22:1(9Z)/24:1(11Z)); CL(10:0/16:0/22:1(9Z)/24:1(9Z)); CL(10:0/16:0/23:1(11Z)/23:1(11Z)); CL(10:0/16:0/23:1(11Z)/23:1(9Z)); CL(10:0/16:0/23:1(9Z)/23:1(11Z)); CL(10:0/16:0/23:1(9Z)/23:1(9Z)); CL(10:0/16:1(11Z)/16:1(11Z)/18:0); CL(10:0/16:1(11Z)/16:1(11Z)/18:1(11Z)); CL(10:0/16:1(11Z)/16:1(11Z)/18:1(9Z)); CL(10:0/16:1(11Z)/16:1(11Z)/20:0); CL(10:0/16:1(11Z)/16:1(11Z)/20:1(11Z)); CL(10:0/16:1(11Z)/16:1(11Z)/20:1(13Z)); CL(10:0/16:1(11Z)/16:1(11Z)/22:0); CL(10:0/16:1(11Z)/16:1(11Z)/22:1(11Z)); CL(10:0/16:1(11Z)/16:1(11Z)/22:1(9Z)); CL(10:0/16:1(11Z)/16:1(11Z)/24:0); CL(10:0/16:1(11Z)/16:1(11Z)/24:1(11Z)); CL(10:0/16:1(11Z)/16:1(11Z)/24:1(9Z)); CL(10:0/16:1(11Z)/16:1(11Z)/26:0); CL(10:0/16:1(11Z)/16:1(11Z)/26:1(11Z)); CL(10:0/16:1(11Z)/16:1(11Z)/26:1(9Z)); CL(10:0/16:1(11Z)/16:1(11Z)/28:0); CL(10:0/16:1(11Z)/16:1(11Z)/28:1(11Z)); CL(10:0/16:1(11Z)/16:1(11Z)/28:1(9Z)); CL(10:0/16:1(11Z)/16:1(11Z)/30:0); CL(10:0/16:1(11Z)/16:1(9Z)/18:0); CL(10:0/16:1(11Z)/16:1(9Z)/18:1(11Z)); CL(10:0/16:1(11Z)/16:1(9Z)/18:1(9Z)); CL(10:0/16:1(11Z)/16:1(9Z)/20:0); CL(10:0/16:1(11Z)/16:1(9Z)/20:1(11Z)); CL(10:0/16:1(11Z)/16:1(9Z)/20:1(13Z)); CL(10:0/16:1(11Z)/16:1(9Z)/22:0); CL(10:0/16:1(11Z)/16:1(9Z)/22:1(11Z)); CL(10:0/16:1(11Z)/16:1(9Z)/22:1(9Z)); CL(10:0/16:1(11Z)/16:1(9Z)/24:0); CL(10:0/16:1(11Z)/16:1(9Z)/24:1(11Z)); CL(10:0/16:1(11Z)/16:1(9Z)/24:1(9Z)); CL(10:0/16:1(11Z)/16:1(9Z)/26:0); CL(10:0/16:1(11Z)/16:1(9Z)/26:1(11Z)); CL(10:0/16:1(11Z)/16:1(9Z)/26:1(9Z)); CL(10:0/16:1(11Z)/16:1(9Z)/28:0); CL(10:0/16:1(11Z)/16:1(9Z)/28:1(11Z)); CL(10:0/16:1(11Z)/16:1(9Z)/28:1(9Z)); CL(10:0/16:1(11Z)/16:1(9Z)/30:0); CL(10:0/16:1(11Z)/18:0/18:0); CL(10:0/16:1(11Z)/18:0/18:1(11Z)); CL(10:0/16:1(11Z)/18:0/18:1(9Z)); CL(10:0/16:1(11Z)/18:0/20:0); CL(10:0/16:1(11Z)/18:0/20:1(11Z)); CL(10:0/16:1(11Z)/18:0/20:1(13Z)); CL(10:0/16:1(11Z)/18:0/22:0); CL(10:0/16:1(11Z)/18:0/22:1(11Z)); CL(10:0/16:1(11Z)/18:0/22:1(9Z)); CL(10:0/16:1(11Z)/18:0/24:0); CL(10:0/16:1(11Z)/18:0/24:1(11Z)); CL(10:0/16:1(11Z)/18:0/24:1(9Z)); CL(10:0/16:1(11Z)/18:0/26:0); CL(10:0/16:1(11Z)/18:0/26:1(11Z)); CL(10:0/16:1(11Z)/18:0/26:1(9Z)); CL(10:0/16:1(11Z)/18:0/28:0); CL(10:0/16:1(11Z)/18:0/28:1(11Z)); CL(10:0/16:1(11Z)/18:0/28:1(9Z)); CL(10:0/16:1(11Z)/18:1(11Z)/18:1(11Z)); CL(10:0/16:1(11Z)/18:1(11Z)/18:1(9Z)); CL(10:0/16:1(11Z)/18:1(11Z)/20:0); CL(10:0/16:1(11Z)/18:1(11Z)/20:1(11Z)); CL(10:0/16:1(11Z)/18:1(11Z)/20:1(13Z)); CL(10:0/16:1(11Z)/18:1(11Z)/22:0); CL(10:0/16:1(11Z)/18:1(11Z)/22:1(11Z)); CL(10:0/16:1(11Z)/18:1(11Z)/22:1(9Z)); CL(10:0/16:1(11Z)/18:1(11Z)/24:0); CL(10:0/16:1(11Z)/18:1(11Z)/24:1(11Z)); CL(10:0/16:1(11Z)/18:1(11Z)/24:1(9Z)); CL(10:0/16:1(11Z)/18:1(11Z)/26:0); CL(10:0/16:1(11Z)/18:1(11Z)/26:1(11Z)); CL(10:0/16:1(11Z)/18:1(11Z)/26:1(9Z)); CL(10:0/16:1(11Z)/18:1(11Z)/28:0); CL(10:0/16:1(11Z)/18:1(11Z)/28:1(11Z)); CL(10:0/16:1(11Z)/18:1(11Z)/28:1(9Z)); CL(10:0/16:1(11Z)/18:1(9Z)/18:1(11Z)); CL(10:0/16:1(11Z)/18:1(9Z)/18:1(9Z)); CL(10:0/16:1(11Z)/18:1(9Z)/20:0); CL(10:0/16:1(11Z)/18:1(9Z)/20:1(11Z)); CL(10:0/16:1(11Z)/18:1(9Z)/20:1(13Z)); CL(10:0/16:1(11Z)/18:1(9Z)/22:0); CL(10:0/16:1(11Z)/18:1(9Z)/22:1(11Z)); CL(10:0/16:1(11Z)/18:1(9Z)/22:1(9Z)); CL(10:0/16:1(11Z)/18:1(9Z)/24:0); CL(10:0/16:1(11Z)/18:1(9Z)/24:1(11Z)); CL(10:0/16:1(11Z)/18:1(9Z)/24:1(9Z)); CL(10:0/16:1(11Z)/18:1(9Z)/26:0); CL(10:0/16:1(11Z)/18:1(9Z)/26:1(11Z)); CL(10:0/16:1(11Z)/18:1(9Z)/26:1(9Z)); CL(10:0/16:1(11Z)/18:1(9Z)/28:0); CL(10:0/16:1(11Z)/18:1(9Z)/28:1(11Z)); CL(10:0/16:1(11Z)/18:1(9Z)/28:1(9Z)); CL(10:0/16:1(11Z)/20:0/20:0); CL(10:0/16:1(11Z)/20:0/20:1(11Z)); CL(10:0/16:1(11Z)/20:0/20:1(13Z)); CL(10:0/16:1(11Z)/20:0/22:0); CL(10:0/16:1(11Z)/20:0/22:1(11Z)); CL(10:0/16:1(11Z)/20:0/22:1(9Z)); CL(10:0/16:1(11Z)/20:0/24:0); CL(10:0/16:1(11Z)/20:0/24:1(11Z)); CL(10:0/16:1(11Z)/20:0/24:1(9Z)); CL(10:0/16:1(11Z)/20:0/26:0); CL(10:0/16:1(11Z)/20:0/26:1(11Z)); CL(10:0/16:1(11Z)/20:0/26:1(9Z)); CL(10:0/16:1(11Z)/20:1(11Z)/20:1(11Z)); CL(10:0/16:1(11Z)/20:1(11Z)/20:1(13Z)); CL(10:0/16:1(11Z)/20:1(11Z)/22:0); CL(10:0/16:1(11Z)/20:1(11Z)/22:1(11Z)); CL(10:0/16:1(11Z)/20:1(11Z)/22:1(9Z)); CL(10:0/16:1(11Z)/20:1(11Z)/24:0); CL(10:0/16:1(11Z)/20:1(11Z)/24:1(11Z)); CL(10:0/16:1(11Z)/20:1(11Z)/24:1(9Z)); CL(10:0/16:1(11Z)/20:1(11Z)/26:0); CL(10:0/16:1(11Z)/20:1(11Z)/26:1(11Z)); CL(10:0/16:1(11Z)/20:1(11Z)/26:1(9Z)); CL(10:0/16:1(11Z)/20:1(13Z)/20:1(11Z)); CL(10:0/16:1(11Z)/20:1(13Z)/20:1(13Z)); CL(10:0/16:1(11Z)/20:1(13Z)/22:0); CL(10:0/16:1(11Z)/20:1(13Z)/22:1(11Z)); CL(10:0/16:1(11Z)/20:1(13Z)/22:1(9Z)); CL(10:0/16:1(11Z)/20:1(13Z)/24:0); CL(10:0/16:1(11Z)/20:1(13Z)/24:1(11Z)); CL(10:0/16:1(11Z)/20:1(13Z)/24:1(9Z)); CL(10:0/16:1(11Z)/20:1(13Z)/26:0); CL(10:0/16:1(11Z)/20:1(13Z)/26:1(11Z)); CL(10:0/16:1(11Z)/20:1(13Z)/26:1(9Z)); CL(10:0/16:1(11Z)/22:0/22:0); CL(10:0/16:1(11Z)/22:0/22:1(11Z)); CL(10:0/16:1(11Z)/22:0/22:1(9Z)); CL(10:0/16:1(11Z)/22:0/24:0); CL(10:0/16:1(11Z)/22:0/24:1(11Z)); CL(10:0/16:1(11Z)/22:0/24:1(9Z)); CL(10:0/16:1(11Z)/22:1(11Z)/22:1(11Z)); CL(10:0/16:1(11Z)/22:1(11Z)/22:1(9Z)); CL(10:0/16:1(11Z)/22:1(11Z)/24:0); CL(10:0/16:1(11Z)/22:1(11Z)/24:1(11Z)); CL(10:0/16:1(11Z)/22:1(11Z)/24:1(9Z)); CL(10:0/16:1(11Z)/22:1(9Z)/22:1(11Z)); CL(10:0/16:1(11Z)/22:1(9Z)/22:1(9Z)); CL(10:0/16:1(11Z)/22:1(9Z)/24:0); CL(10:0/16:1(11Z)/22:1(9Z)/24:1(11Z)); CL(10:0/16:1(11Z)/22:1(9Z)/24:1(9Z)); CL(10:0/16:1(11Z)/23:1(11Z)/23:1(11Z)); CL(10:0/16:1(11Z)/23:1(11Z)/23:1(9Z)); CL(10:0/16:1(11Z)/23:1(9Z)/23:1(11Z)); CL(10:0/16:1(11Z)/23:1(9Z)/23:1(9Z)); CL(10:0/16:1(9Z)/16:1(11Z)/18:0); CL(10:0/16:1(9Z)/16:1(11Z)/18:1(11Z)); CL(10:0/16:1(9Z)/16:1(11Z)/18:1(9Z)); CL(10:0/16:1(9Z)/16:1(11Z)/20:0); CL(10:0/16:1(9Z)/16:1(11Z)/20:1(11Z)); CL(10:0/16:1(9Z)/16:1(11Z)/20:1(13Z)); CL(10:0/16:1(9Z)/16:1(11Z)/22:0); CL(10:0/16:1(9Z)/16:1(11Z)/22:1(11Z)); CL(10:0/16:1(9Z)/16:1(11Z)/22:1(9Z)); CL(10:0/16:1(9Z)/16:1(11Z)/24:0); CL(10:0/16:1(9Z)/16:1(11Z)/24:1(11Z)); CL(10:0/16:1(9Z)/16:1(11Z)/24:1(9Z)); CL(10:0/16:1(9Z)/16:1(11Z)/26:0); CL(10:0/16:1(9Z)/16:1(11Z)/26:1(11Z)); CL(10:0/16:1(9Z)/16:1(11Z)/26:1(9Z)); CL(10:0/16:1(9Z)/16:1(11Z)/28:0); CL(10:0/16:1(9Z)/16:1(11Z)/28:1(11Z)); CL(10:0/16:1(9Z)/16:1(11Z)/28:1(9Z)); CL(10:0/16:1(9Z)/16:1(11Z)/30:0); CL(10:0/16:1(9Z)/16:1(9Z)/18:0); CL(10:0/16:1(9Z)/16:1(9Z)/18:1(11Z)); CL(10:0/16:1(9Z)/16:1(9Z)/18:1(9Z)); CL(10:0/16:1(9Z)/16:1(9Z)/20:0); CL(10:0/16:1(9Z)/16:1(9Z)/20:1(11Z)); CL(10:0/16:1(9Z)/16:1(9Z)/20:1(13Z)); CL(10:0/16:1(9Z)/16:1(9Z)/22:0); CL(10:0/16:1(9Z)/16:1(9Z)/22:1(11Z)); CL(10:0/16:1(9Z)/16:1(9Z)/22:1(9Z)); CL(10:0/16:1(9Z)/16:1(9Z)/24:0); CL(10:0/16:1(9Z)/16:1(9Z)/24:1(11Z)); CL(10:0/16:1(9Z)/16:1(9Z)/24:1(9Z)); CL(10:0/16:1(9Z)/16:1(9Z)/26:0); CL(10:0/16:1(9Z)/16:1(9Z)/26:1(11Z)); CL(10:0/16:1(9Z)/16:1(9Z)/26:1(9Z)); CL(10:0/16:1(9Z)/16:1(9Z)/28:0); CL(10:0/16:1(9Z)/16:1(9Z)/28:1(11Z)); CL(10:0/16:1(9Z)/16:1(9Z)/28:1(9Z)); CL(10:0/16:1(9Z)/16:1(9Z)/30:0); CL(10:0/16:1(9Z)/18:0/18:0); CL(10:0/16:1(9Z)/18:0/18:1(11Z)); CL(10:0/16:1(9Z)/18:0/18:1(9Z)); CL(10:0/16:1(9Z)/18:0/20:0); CL(10:0/16:1(9Z)/18:0/20:1(11Z)); CL(10:0/16:1(9Z)/18:0/20:1(13Z)); CL(10:0/16:1(9Z)/18:0/22:0); CL(10:0/16:1(9Z)/18:0/22:1(11Z)); CL(10:0/16:1(9Z)/18:0/22:1(9Z)); CL(10:0/16:1(9Z)/18:0/24:0); CL(10:0/16:1(9Z)/18:0/24:1(11Z)); CL(10:0/16:1(9Z)/18:0/24:1(9Z)); CL(10:0/16:1(9Z)/18:0/26:0); CL(10:0/16:1(9Z)/18:0/26:1(11Z)); CL(10:0/16:1(9Z)/18:0/26:1(9Z)); CL(10:0/16:1(9Z)/18:0/28:0); CL(10:0/16:1(9Z)/18:0/28:1(11Z)); CL(10:0/16:1(9Z)/18:0/28:1(9Z)); CL(10:0/16:1(9Z)/18:1(11Z)/18:1(11Z)); CL(10:0/16:1(9Z)/18:1(11Z)/18:1(9Z)); CL(10:0/16:1(9Z)/18:1(11Z)/20:0); CL(10:0/16:1(9Z)/18:1(11Z)/20:1(11Z)); CL(10:0/16:1(9Z)/18:1(11Z)/20:1(13Z)); CL(10:0/16:1(9Z)/18:1(11Z)/22:0); CL(10:0/16:1(9Z)/18:1(11Z)/22:1(11Z)); CL(10:0/16:1(9Z)/18:1(11Z)/22:1(9Z)); CL(10:0/16:1(9Z)/18:1(11Z)/24:0); CL(10:0/16:1(9Z)/18:1(11Z)/24:1(11Z)); CL(10:0/16:1(9Z)/18:1(11Z)/24:1(9Z)); CL(10:0/16:1(9Z)/18:1(11Z)/26:0); CL(10:0/16:1(9Z)/18:1(11Z)/26:1(11Z))